Glimepiride body model (SBML model, repository matthiaskoenig/sbmlutils)

Organism: Homo sapiens

Glimepiride body model
gli can be applied po and iv, bioavailability 100% => fraction absorbed ~100% [Badian1994]
gli (glimeperide), m1, m2 are circulating in plasma
m1 and m2 are excreted in urine (m1+m2 ~ 54% [Badian1994]; ~50% [Malerczyk1994] m1 ~38% [Badian1994], m2 ~16% [Badian1994]); CL is affected by CLcr [Rosenkranz1996]
CYP2C9 has strong effect on gli pharmacokinetics => likely metabolism gli - cyp2c9 -> m1
m1 -> m2 conversion, after application of m1 [Badian1996]
The content of this model has been carefully created in a manual research effort. This file has been created by Matthias König using sbmlutils. For questions contact [e-mail removed]. Copyright © 2025 Matthias König.
This work is licensed under a Creative Commons Attribution 4.0 International License.
Redistribution and use of any part of this model, with or without modification, are permitted provided that the following conditions are met:
Redistributions of this SBML file must retain the above copyright notice, this list of conditions and the following disclaimer.
Redistributions in a different form must reproduce the above copyright notice, this list of conditions and the following disclaimer in the documentation and/or other materials provided with the distribution.

Compartments: rest of body (size 1) FMA:62955, NCIT:C14250; gut (size 1) FMA:45615, BTO:0000545; kidney (size 1) FMA:7203, BTO:0000671; liver (size 1) FMA:7197, BTO:0000759; lung (size 1) FMA:7195, BTO:0000763; venous blood (size 1) BTO:0000131, NCIT:C13356; arterial blood (size 1) BTO:0000131, NCIT:C13356; urine (size 1) FMA:12274, NCIT:C13283; feces (size 1) FMA:64183, NCIT:C13234; stomach (size 1) FMA:7148, NCIT:C12391; portal plasma (size 1) BTO:0000131, NCIT:C13356; hepatic venous plasma (size 1) BTO:0000131, NCIT:C13356; ki tissue (size 1) FMA:45732, NCIT:C74601; ki plasma (size 1) NCIT:C13356, BTO:0000131; li tissue (size 1) FMA:45732, NCIT:C74601; li plasma (size 1) NCIT:C13356, BTO:0000131; lu tissue (size 1) FMA:45732, NCIT:C74601; lu plasma (size 1) NCIT:C13356, BTO:0000131; gu tissue (size 1) FMA:45732, NCIT:C74601; gu plasma (size 1) NCIT:C13356, BTO:0000131; re tissue (size 1) FMA:45732, NCIT:C74601; re plasma (size 1) NCIT:C13356, BTO:0000131; stomach (size 1) FMA:7148, NCIT:C12391

Species
- glimepiride (kidney plasma) [ki plasma]: symbol Cki_plasma_gli; initial 0; CHEBI:5383; NCIT:C29073; PubChem 3476
- glimepiride (liver plasma) [li plasma]: symbol Cli_plasma_gli; initial 0; CHEBI:5383; NCIT:C29073; PubChem 3476
- glimepiride (lung plasma) [lu plasma]: symbol Clu_plasma_gli; initial 0; CHEBI:5383; NCIT:C29073; PubChem 3476
- glimepiride (gut plasma) [gu plasma]: symbol Cgu_plasma_gli; initial 0; CHEBI:5383; NCIT:C29073; PubChem 3476
- glimepiride (rest plasma) [re plasma]: symbol Cre_plasma_gli; initial 0; CHEBI:5383; NCIT:C29073; PubChem 3476
- glimepiride (arterial blood plasma) [arterial blood]: symbol Car_gli; initial 0; CHEBI:5383; NCIT:C29073; PubChem 3476
- glimepiride (venous blood plasma) [venous blood]: symbol Cve_gli; initial 0; CHEBI:5383; NCIT:C29073; PubChem 3476
- glimepiride (portal vein plasma) [portal plasma]: symbol Cpo_gli; initial 0; CHEBI:5383; NCIT:C29073; PubChem 3476
- glimepiride (hepatic vein plasma) [hepatic venous plasma]: symbol Chv_gli; initial 0; CHEBI:5383; NCIT:C29073; PubChem 3476
- glimepiride (lung) [lu tissue]: symbol Clu_gli; initial 0; CHEBI:5383; NCIT:C29073; PubChem 3476
- glimepiride (rest) [re tissue]: symbol Cre_gli; initial 0; CHEBI:5383; NCIT:C29073; PubChem 3476
- Glimepiride (feces) [feces]: symbol Afeces_gli; initial 0; CHEBI:5383; NCIT:C29073; PubChem 3476
- M1 (kidney plasma) [ki plasma]: symbol Cki_plasma_m1; initial 0; CHEBI:180533; PubChem 130939
- M1 (liver plasma) [li plasma]: symbol Cli_plasma_m1; initial 0; CHEBI:180533; PubChem 130939
- M1 (lung plasma) [lu plasma]: symbol Clu_plasma_m1; initial 0; CHEBI:180533; PubChem 130939
- M1 (gut plasma) [gu plasma]: symbol Cgu_plasma_m1; initial 0; CHEBI:180533; PubChem 130939
- M1 (rest plasma) [re plasma]: symbol Cre_plasma_m1; initial 0; CHEBI:180533; PubChem 130939
- M1 (arterial blood plasma) [arterial blood]: symbol Car_m1; initial 0; CHEBI:180533; PubChem 130939
- M1 (venous blood plasma) [venous blood]: symbol Cve_m1; initial 0; CHEBI:180533; PubChem 130939
- M1 (portal vein plasma) [portal plasma]: symbol Cpo_m1; initial 0; CHEBI:180533; PubChem 130939
- M1 (hepatic vein plasma) [hepatic venous plasma]: symbol Chv_m1; initial 0; CHEBI:180533; PubChem 130939
- M1 (lung) [lu tissue]: symbol Clu_m1; initial 0; CHEBI:180533; PubChem 130939
- M1 (rest) [re tissue]: symbol Cre_m1; initial 0; CHEBI:180533; PubChem 130939
- M1 (urine) [urine]: symbol Aurine_m1; initial 0; CHEBI:180533; PubChem 130939
- M1 (feces) [feces]: symbol Afeces_m1; initial 0; CHEBI:180533; PubChem 130939
- M2 (kidney plasma) [ki plasma]: symbol Cki_plasma_m2; initial 0; PubChem 10075365
- M2 (liver plasma) [li plasma]: symbol Cli_plasma_m2; initial 0; PubChem 10075365
- M2 (lung plasma) [lu plasma]: symbol Clu_plasma_m2; initial 0; PubChem 10075365
- M2 (gut plasma) [gu plasma]: symbol Cgu_plasma_m2; initial 0; PubChem 10075365
- M2 (rest plasma) [re plasma]: symbol Cre_plasma_m2; initial 0; PubChem 10075365
- M2 (arterial blood plasma) [arterial blood]: symbol Car_m2; initial 0; PubChem 10075365
- M2 (venous blood plasma) [venous blood]: symbol Cve_m2; initial 0; PubChem 10075365
- M2 (portal vein plasma) [portal plasma]: symbol Cpo_m2; initial 0; PubChem 10075365
- M2 (hepatic vein plasma) [hepatic venous plasma]: symbol Chv_m2; initial 0; PubChem 10075365
- M2 (lung) [lu tissue]: symbol Clu_m2; initial 0; PubChem 10075365
- M2 (rest) [re tissue]: symbol Cre_m2; initial 0; PubChem 10075365
- M2 (urine) [urine]: symbol Aurine_m2; initial 0; PubChem 10075365
- M2 (feces) [feces]: symbol Afeces_m2; initial 0; PubChem 10075365
- M1 + M2 (plasma) [venous blood]: symbol Cve_m1_m2; initial 0
- M1 + M2 (urine) [urine]: symbol Aurine_m1_m2; initial 0
- M1 + M2 (feces) [feces]: symbol Afeces_m1_m2; initial 0
- glimepiride (liver) [li tissue]: symbol LI__gli; initial 0; CHEBI:5383; NCIT:C29073; PubChem 3476
- M1 (liver) [li tissue]: symbol LI__m1; initial 0; CHEBI:180533; PubChem 130939
- M2 (liver) [li tissue]: symbol LI__m2; initial 0; PubChem 10075365
- glimepiride (stomach) [stomach]: symbol GU__gli_stomach; initial 0; fixed; CHEBI:5383; NCIT:C29073; PubChem 3476
- glimepiride (intestines) [gut]: symbol GU__gli_lumen; initial 0; CHEBI:5383; NCIT:C29073; PubChem 3476
- M1 (intestines) [gut]: symbol GU__m1_lumen; initial 0; CHEBI:180533; PubChem 130939
- M2 (intestines) [gut]: symbol GU__m2_lumen; initial 0; PubChem 10075365

Reactions
1. transport glimepiride: glimepiride (lung plasma) [lu plasma] <=> glimepiride (lung) [lu tissue]
   rate = ftissue_gli * (Clu_plasma_gli * Kp_gli - Clu_gli)
2. transport glimepiride: glimepiride (rest plasma) [re plasma] <=> glimepiride (rest) [re tissue]
   rate = ftissue_gli * (Cre_plasma_gli * Kp_gli - Cre_gli)
3. iv glimepiride: (nothing) => glimepiride (venous blood plasma) [venous blood]
   rate = Ki_gli * IVDOSE_gli / Mr_gli
   NCIT:C38276
4. inflow kidney glimepiride: glimepiride (arterial blood plasma) [arterial blood] => glimepiride (kidney plasma) [ki plasma]
   rate = Qki * Car_gli
5. outflow kidney glimepiride: glimepiride (kidney plasma) [ki plasma] => glimepiride (venous blood plasma) [venous blood]
   rate = Qki * Cki_plasma_gli
6. arterial inflow liver glimepiride: glimepiride (arterial blood plasma) [arterial blood] => glimepiride (liver plasma) [li plasma]
   rate = (1 - f_shunts) * Qha * Car_gli
7. flow arterial shunts: glimepiride (arterial blood plasma) [arterial blood] => glimepiride (hepatic vein plasma) [hepatic venous plasma]
   rate = f_shunts * Qha * Car_gli
8. outflow po glimepiride: glimepiride (portal vein plasma) [portal plasma] => glimepiride (liver plasma) [li plasma]
   rate = (1 - f_shunts) * Qpo * Cpo_gli
9. flow portal shunts: glimepiride (portal vein plasma) [portal plasma] => glimepiride (hepatic vein plasma) [hepatic venous plasma]
   rate = f_shunts * Qpo * Cpo_gli
10. outflow liver glimepiride: glimepiride (liver plasma) [li plasma] => glimepiride (hepatic vein plasma) [hepatic venous plasma]
   rate = (1 - f_shunts) * (Qpo + Qha) * Cli_plasma_gli
11. outflow hepatic vein glimepiride: glimepiride (hepatic vein plasma) [hepatic venous plasma] => glimepiride (venous blood plasma) [venous blood]
   rate = Qh * Chv_gli
12. inflow lung glimepiride: glimepiride (venous blood plasma) [venous blood] => glimepiride (lung plasma) [lu plasma]
   rate = Qlu * Cve_gli
13. outflow lung glimepiride: glimepiride (lung plasma) [lu plasma] => glimepiride (arterial blood plasma) [arterial blood]
   rate = Qlu * Clu_plasma_gli
14. inflow gut glimepiride: glimepiride (arterial blood plasma) [arterial blood] => glimepiride (gut plasma) [gu plasma]
   rate = Qgu * Car_gli
15. outflow gut glimepiride: glimepiride (gut plasma) [gu plasma] => glimepiride (portal vein plasma) [portal plasma]
   rate = Qgu * Cgu_plasma_gli
16. inflow rest glimepiride: glimepiride (arterial blood plasma) [arterial blood] => glimepiride (rest plasma) [re plasma]
   rate = Qre * Car_gli
17. outflow rest glimepiride: glimepiride (rest plasma) [re plasma] => glimepiride (venous blood plasma) [venous blood]
   rate = Qre * Cre_plasma_gli
18. transport M1: M1 (lung plasma) [lu plasma] <=> M1 (lung) [lu tissue]
   rate = ftissue_m1 * (Clu_plasma_m1 * Kp_m1 - Clu_m1)
19. transport M1: M1 (rest plasma) [re plasma] <=> M1 (rest) [re tissue]
   rate = ftissue_m1 * (Cre_plasma_m1 * Kp_m1 - Cre_m1)
20. iv M1: (nothing) => M1 (venous blood plasma) [venous blood]
   rate = Ki_m1 * IVDOSE_m1 / Mr_m1
   NCIT:C38276
21. inflow kidney M1: M1 (arterial blood plasma) [arterial blood] => M1 (kidney plasma) [ki plasma]
   rate = Qki * Car_m1
22. outflow kidney M1: M1 (kidney plasma) [ki plasma] => M1 (venous blood plasma) [venous blood]
   rate = Qki * Cki_plasma_m1
23. arterial inflow liver M1: M1 (arterial blood plasma) [arterial blood] => M1 (liver plasma) [li plasma]
   rate = (1 - f_shunts) * Qha * Car_m1
24. flow arterial shunts: M1 (arterial blood plasma) [arterial blood] => M1 (hepatic vein plasma) [hepatic venous plasma]
   rate = f_shunts * Qha * Car_m1
25. outflow po M1: M1 (portal vein plasma) [portal plasma] => M1 (liver plasma) [li plasma]
   rate = (1 - f_shunts) * Qpo * Cpo_m1
26. flow portal shunts: M1 (portal vein plasma) [portal plasma] => M1 (hepatic vein plasma) [hepatic venous plasma]
   rate = f_shunts * Qpo * Cpo_m1
27. outflow liver M1: M1 (liver plasma) [li plasma] => M1 (hepatic vein plasma) [hepatic venous plasma]
   rate = (1 - f_shunts) * (Qpo + Qha) * Cli_plasma_m1
28. outflow hepatic vein M1: M1 (hepatic vein plasma) [hepatic venous plasma] => M1 (venous blood plasma) [venous blood]
   rate = Qh * Chv_m1
29. inflow lung M1: M1 (venous blood plasma) [venous blood] => M1 (lung plasma) [lu plasma]
   rate = Qlu * Cve_m1
30. outflow lung M1: M1 (lung plasma) [lu plasma] => M1 (arterial blood plasma) [arterial blood]
   rate = Qlu * Clu_plasma_m1
31. inflow gut M1: M1 (arterial blood plasma) [arterial blood] => M1 (gut plasma) [gu plasma]
   rate = Qgu * Car_m1
32. outflow gut M1: M1 (gut plasma) [gu plasma] => M1 (portal vein plasma) [portal plasma]
   rate = Qgu * Cgu_plasma_m1
33. inflow rest M1: M1 (arterial blood plasma) [arterial blood] => M1 (rest plasma) [re plasma]
   rate = Qre * Car_m1
34. outflow rest M1: M1 (rest plasma) [re plasma] => M1 (venous blood plasma) [venous blood]
   rate = Qre * Cre_plasma_m1
35. transport M2: M2 (lung plasma) [lu plasma] <=> M2 (lung) [lu tissue]
   rate = ftissue_m2 * (Clu_plasma_m2 * Kp_m2 - Clu_m2)
36. transport M2: M2 (rest plasma) [re plasma] <=> M2 (rest) [re tissue]
   rate = ftissue_m2 * (Cre_plasma_m2 * Kp_m2 - Cre_m2)
37. iv M2: (nothing) => M2 (venous blood plasma) [venous blood]
   rate = Ki_m2 * IVDOSE_m2 / Mr_m2
   NCIT:C38276
38. inflow kidney M2: M2 (arterial blood plasma) [arterial blood] => M2 (kidney plasma) [ki plasma]
   rate = Qki * Car_m2
39. outflow kidney M2: M2 (kidney plasma) [ki plasma] => M2 (venous blood plasma) [venous blood]
   rate = Qki * Cki_plasma_m2
40. arterial inflow liver M2: M2 (arterial blood plasma) [arterial blood] => M2 (liver plasma) [li plasma]
   rate = (1 - f_shunts) * Qha * Car_m2
41. flow arterial shunts: M2 (arterial blood plasma) [arterial blood] => M2 (hepatic vein plasma) [hepatic venous plasma]
   rate = f_shunts * Qha * Car_m2
42. outflow po M2: M2 (portal vein plasma) [portal plasma] => M2 (liver plasma) [li plasma]
   rate = (1 - f_shunts) * Qpo * Cpo_m2
43. flow portal shunts: M2 (portal vein plasma) [portal plasma] => M2 (hepatic vein plasma) [hepatic venous plasma]
   rate = f_shunts * Qpo * Cpo_m2
44. outflow liver M2: M2 (liver plasma) [li plasma] => M2 (hepatic vein plasma) [hepatic venous plasma]
   rate = (1 - f_shunts) * (Qpo + Qha) * Cli_plasma_m2
45. outflow hepatic vein M2: M2 (hepatic vein plasma) [hepatic venous plasma] => M2 (venous blood plasma) [venous blood]
   rate = Qh * Chv_m2
46. inflow lung M2: M2 (venous blood plasma) [venous blood] => M2 (lung plasma) [lu plasma]
   rate = Qlu * Cve_m2
47. outflow lung M2: M2 (lung plasma) [lu plasma] => M2 (arterial blood plasma) [arterial blood]
   rate = Qlu * Clu_plasma_m2
48. inflow gut M2: M2 (arterial blood plasma) [arterial blood] => M2 (gut plasma) [gu plasma]
   rate = Qgu * Car_m2
49. outflow gut M2: M2 (gut plasma) [gu plasma] => M2 (portal vein plasma) [portal plasma]
   rate = Qgu * Cgu_plasma_m2
50. inflow rest M2: M2 (arterial blood plasma) [arterial blood] => M2 (rest plasma) [re plasma]
   rate = Qre * Car_m2
51. outflow rest M2: M2 (rest plasma) [re plasma] => M2 (venous blood plasma) [venous blood]
   rate = Qre * Cre_plasma_m2
52. M1 excretion (M1EX): M1 (kidney plasma) [ki plasma] => M1 (urine) [urine]
   rate = KI__f_renal_function * Vki_tissue * KI__M1EX_k * Cki_plasma_m1
53. M2 excretion (M2EX): M2 (kidney plasma) [ki plasma] => M2 (urine) [urine]
   rate = KI__f_renal_function * Vki_tissue * KI__M2EX_k * Cki_plasma_m2
54. glimepiride import: glimepiride (liver plasma) [li plasma] <=> glimepiride (liver) [li tissue]
   rate = LI__GLIIM_k * Vli_tissue * (Cli_plasma_gli - LI__gli)
55. glimepiride -> M1 (CYP2C9) (biochemical reaction): glimepiride (liver) [li tissue] => M1 (liver) [li tissue]
   rate = LI__f_cyp2c9 * LI__GLI2M1_Vmax * Vli_tissue * LI__gli / (LI__gli + LI__GLI2M1_Km_gli)
56. M1 export: M1 (liver) [li tissue] <=> M1 (liver plasma) [li plasma]
   rate = LI__M1EX_k * Vli_tissue * (LI__m1 - Cli_plasma_m1)
57. M1 -> M2 (biochemical reaction): M1 (liver) [li tissue] => M2 (liver) [li tissue]
   rate = LI__M12M2_k * Vli_tissue * LI__m1
58. M2 export: M2 (liver) [li tissue] <=> M2 (liver plasma) [li plasma]
   rate = LI__M2EX_k * Vli_tissue * (LI__m2 - Cli_plasma_m2)
59. absorption glimepiride: glimepiride (intestines) [gut] => glimepiride (gut plasma) [gu plasma]
   rate = GU__f_absorption * GU__GLIABS_k * Vgu * GU__gli_lumen
   Due to 100% fraction absorbed no process for excretion of gli in feces is added.
60. reabsorption M1: M1 (gut plasma) [gu plasma] => M1 (intestines) [gut]
   rate = GU__MREABS_k * Cgu_plasma_m1 * Vgu
61. reabsorption M2: M2 (gut plasma) [gu plasma] => M2 (intestines) [gut]
   rate = GU__MREABS_k * Cgu_plasma_m2 * Vgu
62. excretion M1: M1 (intestines) [gut] => M1 (feces) [feces]
   rate = GU__MEXC_k * GU__m1_lumen * Vgu
   Assumption: same rate for M1 and M2.
63. excretion M2: M2 (intestines) [gut] => M2 (feces) [feces]
   rate = GU__MEXC_k * GU__m2_lumen * Vgu
   Assumption: same rate for M1 and M2.
64. dissolution glimepiride (biochemical reaction): glimepiride (stomach) [stomach] => glimepiride (intestines) [gut]
   rate = GU__Ka_dis_gli / 60 * PODOSE_gli / GU__Mr_gli
   Swallowing, dissolution of tablet, and transport into intestine. Overall process describing the rates of this processes.

Rules and equations
- f_shunts = f_cirrhosis
- f_tissue_loss = f_cirrhosis
- FVre = 1 - (FVgu + FVki + FVli + FVlu + FVve + FVar)
- FQre = 1 - (FQki + FQh)
- BSA = 0.024265 * (BW / 1)^0.5378 * (HEIGHT / 1)^0.3964
- CO = f_cardiac_function * BW * COBW + (HR - HRrest) * COHRI / 60
- QC = CO / 1000 * 60
- Vgu = BW * FVgu
- Vki = BW * FVki
- Vli = BW * FVli
- Vlu = BW * FVlu
- Vre = BW * FVre
- Vve = BW * FVve - FVve / (FVar + FVve) * BW * Fblood * (1 - FVve - FVar)
- Var = BW * FVar - FVar / (FVar + FVve) * BW * Fblood * (1 - FVve - FVar)
- Vpo = (1 - HCT) * (BW * FVpo - FVpo / (FVar + FVve + FVpo + FVhv) * BW * Fblood * (1 - (FVar + FVve + FVpo + FVhv)))
- Vhv = (1 - HCT) * (BW * FVhv - FVhv / (FVar + FVve + FVpo + FVhv) * BW * Fblood * (1 - (FVar + FVve + FVpo + FVhv)))
- Qgu = QC * FQgu
- Qki = QC * FQki
- Qh = QC * FQh
- Qha = Qh - Qgu
- Qlu = QC * FQlu
- Qre = QC * FQre
- Qpo = Qgu
- Vki_plasma = Vki * Fblood * (1 - HCT)
- Vki_tissue = Vki * (1 - Fblood)
- Vli_plasma = Vli * Fblood * (1 - HCT)
- Vli_tissue = Vli * (1 - f_tissue_loss) * (1 - Fblood)
- Vlu_plasma = Vlu * Fblood * (1 - HCT)
- Vlu_tissue = Vlu * (1 - Fblood)
- Vgu_plasma = Vgu * Fblood * (1 - HCT)
- Vgu_tissue = Vgu * (1 - Fblood)
- Vre_plasma = Vre * Fblood * (1 - HCT)
- Vre_tissue = Vre * (1 - Fblood)
- Ki_gli = 0.693 / ti_gli * 60
- Ki_m1 = 0.693 / ti_m1 * 60
- Ki_m2 = 0.693 / ti_m2 * 60
- Cve_m1_m2 = Cve_m1 + Cve_m2
- Aurine_m1_m2 = Aurine_m1 + Aurine_m2
- Afeces_m1_m2 = Afeces_m1 + Afeces_m2
- ftissue_m1 = ftissue_gli
- Kp_m1 = Kp_gli
- ftissue_m2 = ftissue_gli
- Kp_m2 = Kp_gli
- d(IVDOSE_gli)/dt = (-iv_gli) * Mr_gli + Ri_gli
- d(cum_dose_gli)/dt = Ri_gli
- d(IVDOSE_m1)/dt = (-iv_m1) * Mr_m1 + Ri_m1
- d(cum_dose_m1)/dt = Ri_m1
- d(IVDOSE_m2)/dt = (-iv_m2) * Mr_m2 + Ri_m2
- d(cum_dose_m2)/dt = Ri_m2
- KI__egfr = KI__f_renal_function * KI__egfr_healthy
- KI__crcl = KI__egfr * BSA / 1.73 * 1.1
- GU__mtot_feces = Afeces_m1 + Afeces_m2
- d(PODOSE_gli)/dt = (-GU__dissolution_gli) * GU__Mr_gli

Parameters
BW (body weight [kg]) = 75 kg; HEIGHT (height [cm]) = 170 cm; HR (heart rate [1/min]) = 70 1/min; HRrest (heart rate [1/min]) = 70 1/min; COBW (cardiac output per bodyweight [ml/s/kg]) = 1.548 ml/s/kg; f_cardiac_function (heart function) = 1; COHRI (increase of cardiac output per heartbeat [ml/min*min]) = 150 ml; Fblood (blood fraction of organ volume) = 0.02; HCT (hematocrit) = 0.51; FVgu (gut fractional tissue volume) = 0.0171 l/kg; FVki (kidney fractional tissue volume) = 0.0044 l/kg; FVli (liver fractional tissue volume) = 0.021 l/kg
FVlu (lung fractional tissue volume) = 0.0076 l/kg; FVve (venous fractional tissue volume) = 0.0514 l/kg; FVar (arterial fractional tissue volume) = 0.0257 l/kg; FVpo (portal fractional tissue volume) = 0.001 l/kg; FVhv (hepatic venous fractional tissue volume) = 0.001 l/kg; FQgu (gut fractional tissue blood flow) = 0.18; FQki (kidney fractional tissue blood flow) = 0.19; FQh (hepatic (venous side) fractional tissue blood flow) = 0.215; FQlu (lung fractional tissue blood flow) = 1; f_cirrhosis (severity of cirrhosis [0, 0.95]) = 0; PODOSE_gli (oral dose gli [mg]) = 0 mg; Mr_gli (Molecular weight gli [g/mole]) = 490.616 g/mole
ftissue_gli (tissue distribution gli) = 0.000708642 l/min; Kp_gli (tissue/plasma partition coefficient gli) = 10.0206; IVDOSE_gli (IV bolus dose gli [mg]) = 0 mg; ti_gli (injection time gli [s]) = 10 second; Ri_gli (Ri [mg/min] rate of infusion gli) = 0 mg/min; cum_dose_gli (Cumulative dose due to infusion gli) = 0 mg; Mr_m1 (Molecular weight m1 [g/mole]) = 506.62 g/mole; IVDOSE_m1 (IV bolus dose m1 [mg]) = 0 mg; ti_m1 (injection time m1 [s]) = 10 second; Ri_m1 (Ri [mg/min] rate of infusion m1) = 0 mg/min; cum_dose_m1 (Cumulative dose due to infusion m1) = 0 mg; Mr_m2 (Molecular weight m2 [g/mole]) = 520.6 g/mole
IVDOSE_m2 (IV bolus dose m2 [mg]) = 0 mg; ti_m2 (injection time m2 [s]) = 10 second; Ri_m2 (Ri [mg/min] rate of infusion m2) = 0 mg/min; cum_dose_m2 (Cumulative dose due to infusion m2) = 0 mg; KI__f_renal_function (parameter for renal function) = 1; KI__egfr_healthy (estimated glomerular filtration (eGFR) rate healthy) = 100 ml/min/(1.73 * m^2); KI__M1EX_k (rate of M1 urinary excretion) = 0.14801 1/min; KI__M2EX_k (rate of M2 urinary excretion) = 0.0984926 1/min; LI__GLIIM_k (rate glimepiride import) = 100 1/min; LI__GLI2M1_Vmax (rate glimepiride conversion) = 5.36204e-05 mmole/min/l; LI__GLI2M1_Km_gli (Km gli) = 0.00225 mmole/liter; LI__f_cyp2c9 (scaling factor CYP2C9 activity) = 1
LI__M1EX_k (rate M1 export) = 0.0777435 1/min; LI__M12M2_k (rate m1 -> m2 conversion) = 0.014852 1/min; LI__M2EX_k (rate M2 export) = 99.9982 1/min; GU__GLIABS_k (rate of glimepiride absorption) = 0.0159008 1/min; GU__f_absorption (scaling factor for absorption rate) = 1; GU__MREABS_k (rate constant for M1 and M2 reabsorption from plasma to intestine) = 0.0159202 1/min; GU__MEXC_k (rate feces excretion of M1 and M2) = 0.00017193 1/min; GU__Ka_dis_gli (Ka_dis [1/hr] dissolution glimepiride) = 2 1/hr; GU__Mr_gli (Molecular weight glimepiride [g/mole]) = 490.616 g/mole